C1y-C2y:*-*:C1z+C1z+N1x-C1z+C1z+N2x; N1x-N2x:*-*:C1y+C8y-C2y+C8y
KEGG reaction class RC03499 (atom-type changes at the reaction centre, the different atoms and the matched atoms)

## Substrate-product pairs
* 16-Methoxy-2,3-dihydro-3-hydroxytabersonine / (3R)-3-Hydroxy-16-methoxy-1,2-didehydro-2,3-dihydrotabersonine
* (3R)-3-Hydroxy-2,3-dihydrotabersonine / (3R)-3-Hydroxy-1,2-didehydro-2,3-dihydrotabersonine

## Reactions
* 16-Methoxy-2,3-dihydro-3-hydroxytabersonine + Acceptor <=> (3R)-3-Hydroxy-16-methoxy-1,2-didehydro-2,3-dihydrotabersonine + Reduced acceptor (R11777)
* (3R)-3-Hydroxy-2,3-dihydrotabersonine + Acceptor <=> (3R)-3-Hydroxy-1,2-didehydro-2,3-dihydrotabersonine + Reduced acceptor (R11802)

## Pathways
* Indole alkaloid biosynthesis (rn00901)
* Metabolic pathways (rn01100)
* Biosynthesis of secondary metabolites (rn01110)

## Orthologs
* 3-hydroxy-1,2-didehydro-2,3-dihydrotabersonine reductase [EC:1.1.99.41] (K22323)
